OptFlux repository model iOG654: Fatty acid elongation
Organism: Natronomonas pharaonis
20 reactions.
The model file names no subsystems; reactions are grouped by the subsystem or pathway that their identifiers have in BiGG, VMH, KEGG or MetaCyc, so a group may be only a fragment of its pathway.

1. Acetyl-CoA:acetyl-CoA C-acetyltransferase (R01177)
   Acetyl-CoA + Butanoyl-CoA ⇌ CoA + 3-Oxohexanoyl-CoA  (intracellular)

2. (S)-Hydroxyhexanoyl-CoA:NAD+ oxidoreductase (R04748)
   (S)-Hydroxyhexanoyl-CoA + NAD+ ⇌ 3-Oxohexanoyl-CoA + NADH + H+  (intracellular)

3. Lauroyl-CoA:acetyl-CoA C-acyltransferase (R03858)
   Lauroyl-CoA + Acetyl-CoA ⇌ CoA + 3-Oxotetradecanoyl-CoA  (intracellular)

4. (S)-3-Hydroxytetradecanoyl-CoA:NAD+ oxidoreductase (R04739)
   (S)-3-Hydroxytetradecanoyl-CoA + NAD+ ⇌ 3-Oxotetradecanoyl-CoA + NADH + H+  (intracellular)

5. Myristoyl-CoA:acetylCoA C-myristoyltransferase (R03991)
   Tetradecanoyl-CoA + Acetyl-CoA ⇌ CoA + 3-Oxopalmitoyl-CoA  (intracellular)

6. (S)-3-Hydroxyhexadecanoyl-CoA:NAD+ oxidoreductase (R04737)
   (S)-3-Hydroxyhexadecanoyl-CoA + NAD+ ⇌ 3-Oxopalmitoyl-CoA + NADH + H+  (intracellular)

7. (3S)-3-Hydroxyacyl-CoA:NAD+ oxidoreductase (R01778)
   (3S)-3-Hydroxyacyl-CoA + NAD+ ⇌ 3-Oxoacyl-CoA + NADH + H+  (intracellular)

8. (3S)-3-Hydroxyacyl-CoA hydro-lyase (R02685)
   (3S)-3-Hydroxyacyl-CoA ⇌ trans-2,3-Dehydroacyl-CoA + H2O  (intracellular)

9. Octanoyl-CoA:acetyl-CoA C-acyltransferase (R03778)
   Octanoyl-CoA + Acetyl-CoA ⇌ CoA + 3-Oxodecanoyl-CoA  (intracellular)

10. (S)-Hydroxydecanoyl-CoA:NAD+ oxidoreductase (R04743)
   (S)-Hydroxydecanoyl-CoA + NAD+ ⇌ 3-Oxodecanoyl-CoA + NADH + H+  (intracellular)

11. (S)-3-Hydroxydodecanoyl-CoA hydro-lyase (R04170)
   (S)-3-Hydroxydodecanoyl-CoA ⇌ 2-trans-Dodecenoyl-CoA + H2O  (intracellular)

12. (S)-3-Hydroxytetradecanoyl-CoA hydro-lyase (R04740)
   (S)-3-Hydroxytetradecanoyl-CoA ⇌ trans-Tetradec-2-enoyl-CoA + H2O  (intracellular)

13. Decanoyl-CoA:acetyl-CoA C-acyltransferase (R04742)
   Decanoyl-CoA + Acetyl-CoA ⇌ CoA + 3-Oxododecanoyl-CoA  (intracellular)

14. (S)-3-Hydroxydodecanoyl-CoA:NAD+ oxidoreductase (R04741)
   (S)-3-Hydroxydodecanoyl-CoA + NAD+ ⇌ 3-Oxododecanoyl-CoA + NADH + H+  (intracellular)

15. (S)-3-Hydroxyhexadecanoyl-CoA hydro-lyase (R04738)
   (S)-3-Hydroxyhexadecanoyl-CoA ⇌ trans-Hexadec-2-enoyl-CoA + H2O  (intracellular)

16. (S)-Hydroxyhexanoyl-CoA hydro-lyase (R04749)
   (S)-Hydroxyhexanoyl-CoA ⇌ trans-Hex-2-enoyl-CoA + H2O  (intracellular)

17. Hexanoyl-CoA:acetyl-CoA C-acyltransferase (R04747)
   Hexanoyl-CoA + Acetyl-CoA ⇌ CoA + 3-Oxooctanoyl-CoA  (intracellular)

18. (S)-Hydroxyoctanoyl-CoA:NAD+ oxidoreductase (R04745)
   (S)-Hydroxyoctanoyl-CoA + NAD+ ⇌ 3-Oxooctanoyl-CoA + NADH + H+  (intracellular)

19. (S)-Hydroxyoctanoyl-CoA hydro-lyase (R04746)
   (S)-Hydroxyoctanoyl-CoA ⇌ trans-Oct-2-enoyl-CoA + H2O  (intracellular)

20. (S)-Hydroxydecanoyl-CoA hydro-lyase (R04744)
   (S)-Hydroxydecanoyl-CoA ⇌ trans-Dec-2-enoyl-CoA + H2O  (intracellular)